chromodomain-helicase-DNA-binding protein 6
KEGG ortholog K14436
Symbol: CHD6
EC: 5.6.2.-

## Functional classification
KEGG Orthology (KO) > Brite Hierarchies > Protein families: genetic information processing > Chromosome and associated proteins
Chromosome and associated proteins > Eukaryotic type > Chromatin remodeling factors > Other chromatin remodeling factors

## Genes in model organisms
Homo sapiens (human): CHD6
Mus musculus (house mouse): Chd6
Rattus norvegicus (rat): Chd6
Danio rerio (zebrafish): chd6

## References
Lutz T et al. CHD6 is a DNA-dependent ATPase and localizes at nuclear sites of mRNA synthesis. FEBS Lett 580:5851-7 (2006) doi:10.1016/j.febslet.2006.09.049
Nioi P et al. The carboxy-terminal Neh3 domain of Nrf2 is required for transcriptional activation. Mol Cell Biol 25:10895-906 (2005) doi:10.1128/MCB.25.24.10895-10906.2005
